Organism: Francisella philomiragia subsp. philomiragia (strain ATCC 25017 / CCUG 19701 / FSC 153 / O#319-036)

Member: Bifunctional protein GlmU, gene glmU (Fphi_0366), UniProt B0TZM4, EC 2.7.7.23, 2.3.1.157
  alpha-D-glucosamine 1-phosphate + acetyl-CoA = N-acetyl-alpha-D-glucosamine 1-phosphate + CoA + H(+) [RHEA:13725]
  N-acetyl-alpha-D-glucosamine 1-phosphate + UTP + H(+) = UDP-N-acetyl-alpha-D-glucosamine + diphosphate [RHEA:13509]
  Cofactors: Mg(2+)
  Location: Cytoplasm
  Function: Catalyzes the last two sequential reactions in the de novo biosynthetic pathway for UDP-N-acetylglucosamine (UDP-GlcNAc). The C-terminal domain catalyzes the transfer of acetyl group from acetyl coenzyme A to glucosamine-1-phosphate (GlcN-1-P) to produce N-acetylglucosamine-1-phosphate (GlcNAc-1-P), which is converted into UDP-GlcNAc by the transfer of uridine 5-monophosphate (from uridine 5-triphosphate), a reaction catalyzed by the N-terminal domain.
  Evidence for the pathway: by sequence model
Member: Lipid-A-disaccharide synthase, gene lpxB (Fphi_1201), UniProt B0TXG8, EC 2.4.1.182
  a lipid X + a UDP-2-N,3-O-bis[(3R)-3-hydroxyacyl]-alpha-D-glucosamine = a lipid A disaccharide + UDP + H(+) [RHEA:67828]
  Evidence for the pathway: by sequence model

Pathway: LPS lipid A biosynthesis (bacterial outer membrane biogenesis) in Francisella philomiragia subsp. philomiragia (strain ATCC 25017 / CCUG 19701 / FSC 153 / O#319-036).
